# gbuR regulon

Organism: Pseudomonas aeruginosa PAO1
Source: Abasy Atlas

Activated targets (1):
- glpR (PA3583), glycerol-3-phosphate regulon repressor: strong evidence

Targets with both effects (1):
- gbuA (PA1421), guanidinobutyrase: strong evidence

Regulator gene: PA1422, protein GbuR
